Organism: Homo sapiens

Regulation collected from pathway and interaction resources:
IL1A (Interleukin-1 alpha) acts on [this complex] [ICELLNET; PMID 20959797, 24332029]
IL1B (Interleukin-1 beta) acts on [this complex] [ICELLNET; PMID 20959797, 24332029]

Intercellular roles and location: adhesion, cell adhesion, cell surface, ecm, ligand, plasma membrane, plasma membrane transmembrane, receptor, secreted, transmembrane

Target: IL1R2+IL1RAP
Identifier: complex of P27930_Q9NPH3